MNXR100152: Beta-Galactosidase, Plasma Membrane

Reaction: beta-D-galactosyl-N-(tetracosanoyl)sphingosine (MNXM1105733) + H2O (WATER) = D-Galactose (MNXM1364488) + Glucocerebroside (homo sapiens) (MNXM5169)
Not balanced or not checked.
Compounds:
- beta-D-galactosyl-N-(tetracosanoyl)sphingosine (MNXM1105733; chebi:75186), C48H93NO8, charge 0, SMILES CCCCCCCCCCCCC/C=C/[C@@H](O)[C@H](CO[C@@H]1O[C@H](CO)[C@H](O)[C@H](O)[C@H]1O)NC(=O)CCCCCCCCCCCCCCCCCCCCCCC
- H2O (WATER; mnx:WATER), H2O, charge 0, SMILES [H]O[H]
- D-Galactose (MNXM1364488; biggM:gal), C6H12O6, charge 0, SMILES OC[C@H]1O[C@H](O)[C@H](O)[C@@H](O)[C@H]1O
- Glucocerebroside (homo sapiens) (MNXM5169; biggM:gluside_hs), C25H46NO8*, charge 0, SMILES [*]C(=O)N[C@@H](COC1O[C@H](CO)[C@@H](O)[C@H](O)[C@H]1O)[C@H](O)C=CCCCCCCCCCCCCC

The same reaction in each source database:
- BiGG BGAL1e (Beta-Galactosidase, Plasma Membrane): D-Galactose + Glucocerebroside (homo sapiens) = H2O H2O + Galactosyl glucosyl ceramide
- BiGG GLB1 (Beta-galactosidase): D-Galactose + Glucocerebroside (homo sapiens) = Galactosyl glucosyl ceramide + H2O H2O
